Pathway figure: Regulation of hormone synthesis, signaling and transport in seeds by histone deacetylation
Paper: Seed Biology Updates – Highlights and New Discoveries in Seed Dormancy and Germination Research. Hiroyuki Nonogaki. Front Plant Sci. 2017;8:524. PMC5387071, F5
Candidate Homo sapiens genes, from OCR of the figure and alias matching: ADCY1, ADCY2, HDAC5, SIRT2, SIRT4, SIRT3, ADCY3, ADCY5, HDAC6, HDAC9, HDAC7, SIRT5, ADCY7, HDAC3, HDAC4, ADCY6, HBS1L, HDAC1, HDAC8, SIRT6, SIRT1, HDAC10, HDAC11, ADCY8, ADCY4, ADCY10, HDAC2, SIRT7, ADCY9

Caption: Regulation of hormone synthesis, signaling and transport in seeds by histone deacetylation. Previous studies had indicated that histone deacetylation modulates the GA, ethylene and ABA pathways (shaded background). HISTONE DEACETYLASE 2B positively affects GA levels in seeds and germination by repressing the GA catabolism gene GA2ox and enhancing the GA biosynthesis genes GA3ox1 and GA3ox2. SWI-INDEPENDENT3 (SIN3)-LIKEs (SNLs) in the histone deacetylase (HDAC) complex exert negative effects on ethylene levels in seeds and germination by repressing the ethylene biosynthesis genes 1-AMINOCYCLOPROPANE-1-CARBOXYLATE OXIDASEs (ACOs) and signaling genes ETHYLENE RESPONSE FACTORs (ERFs), through deacetylation of histone H3 at lysines 9 and 18 (H3K9/18). SNLs repress CYP707A1 and CYP707A2 also, which results in ABA accumulation in seeds and negative regulation of germination. A new study has revealed that the negative role of SNLs in seed germination (speed) is also mediated through the auxin pathway. Unlike the other hormonal pathways where metabolism or signaling genes are the targets of histone deacetylation, SNLs repress AUXIN RESISTANT 1 (AUX1), an auxin influx carrier, thereby affecting auxin transport (and synthesis). Repression of AUX1 reduces the expression of the downstream factors D-type cyclin genes CYCDs, which are positive regulators of germination. The auxin transporter appears to play an important role for (the synthesis and) proper distribution of auxin in the radicle tip. Based on , ), , .
